MNXR205989: reaction in the MetaNetX namespace

Reaction: sn-glycero-3-phospho-(1'-rac-glycerol) (MNXM1106891) + H(+) (MNXM1) + octadecanoate (MNXM236) = 2-octadecanoyl-sn-glycero-3-phospho-(1'-sn-glycerol) (MNXM1371187) + H2O (WATER)
Mass and charge balanced.
Compounds:
- sn-glycero-3-phospho-(1'-rac-glycerol) (MNXM1106891; chebi:84515), C6H14O8P, charge -1, SMILES O=P([O-])(OCC(O)CO)OC[C@H](O)CO
- H(+) (MNXM1; mnx:PROTON), H, charge 1, SMILES [H+]
- octadecanoate (MNXM236; chebi:25629), C18H35O2, charge -1, SMILES CCCCCCCCCCCCCCCCCC(=O)[O-]
- 2-octadecanoyl-sn-glycero-3-phospho-(1'-sn-glycerol) (MNXM1371187; slm:000046419), C24H48O9P, charge -1, SMILES CCCCCCCCCCCCCCCCCC(=O)O[C@H](CO)COP(=O)([O-])OC[C@@H](O)CO
- H2O (WATER; mnx:WATER), H2O, charge 0, SMILES [H]O[H]

The same reaction in each source database:
- VMH LPLIPAL2G180: Water + 2-Acyl-sn-glycero-3-phosphoglycerol (n-C18:0) => h + octadecanoate (n-C18:0) + Glycerophosphoglycerol
